Transcription factor: TRIB3 (tribbles pseudokinase 3)
Species: Homo sapiens
Database: OmniPath curated transcription factor targets

Targets, with the resources that list them (2):
- ATF4 (activating transcription factor 4): CollecTRI, TRRUST; PMID 15781252, 17707795
- SMAD3 (SMAD family member 3): CollecTRI, TRRUST; PMID 21896644
